Dasatinib
Rattus norvegicus, Comparative Toxicogenomics Database, MeSH D000069439

Dasatinib results in increased expression of mRNA:
- Cyp1a1, Cyp1b1, Myh7, Nppb (PMID 29975149)

Interactions in context:
- Dasatinib promotes the reaction [lead acetate results in decreased expression of GJA1 protein] (PMID 26926986)
- Dasatinib inhibits the reaction [Lead results in decreased expression of OCLN protein] (PMID 24431214)

Effects on cell and tissue processes:
- Dasatinib results in increased activation of cysteine-type endopeptidase activity involved in apoptotic process, in Hepatocytes, Cells, Cultured (PMID 29655783)
- Dasatinib results in increased cell death, in Hepatocytes, Cells, Cultured (PMID 29655783)
- Dasatinib affects lead ion transport, in Choroid Plexus, Epithelial Cells, Cell Line, Transformed (PMID 26926986)
